OR1M1 (olfactory receptor, family 1, subfamily M, member 1)
Signalling relations curated in SPIKE. Organism: Homo sapiens.

Member of: Olfactory receptors-F1 (family)